acetyl-CoA acetyltransferase 2
Class: enzyme
Family: Lanosterol biosynthesis pathway
Genes: human ACAT2; mouse Acat2; rat Acat2

Ligands:
K-604 (inhibitor, inhibition; pIC50 3.9; human; PMID 16820149)